Left side:
- [Rab1 protein]-O-phosphocholine-L-serine: GENERIC:14085; reactive part O-phosphocholine-L-serine residue (CHEBI:138595)
- H2O [water]: CHEBI:15377; formula H2O, charge 0; SMILES O
Right side:
- [Rab1 protein]-L-serine: GENERIC:14376; reactive part L-serine residue (CHEBI:29999)
- phosphocholine [choline phosphate(1−)]: CHEBI:295975; formula C5H13NO4P, charge -1; SMILES C[N+](C)(C)CCOP(=O)([O-])[O-]
- H(+) [hydron]: CHEBI:15378; formula H, charge 1; SMILES [H+]
Reaction SMILES (left to right): *N[C@@H](COP(=O)([O-])OCC[N+](C)(C)C)C(*)=O.[H]O[H]>>*N[C@@H](CO)C(*)=O.C[N+](C)(C)CCOP(=O)([O-])[O-].[H+]
Status: approved, chemically balanced.

Enzymes curated in Swiss-Prot (1 proteins, 1 organisms):
- Legionella pneumophila subsp. pneumophila (strain Philadelphia 1 / ATCC 33152 / DSM 7513): lem3, Phosphocholine hydrolase Lem3 (Q5ZXN5; experimental; PMID:22158903)

Literature: PMID:22158903

These participants make up RHEA:56084: [Rab1 protein]-O-phosphocholine-L-serine + H2O = [Rab1 protein]-L-serine + phosphocholine + H(+)
